7-methylguanine
Homo sapiens, Comparative Toxicogenomics Database, MeSH C008450

Interactions in context:
- GSTM1 gene polymorphism affects the susceptibility to and affects the metabolism of 7-methylguanine (PMID 15066569)
- GSTP1 gene polymorphism affects the susceptibility to and affects the metabolism of 7-methylguanine (PMID 15066569)
- GSTT1 gene polymorphism affects the susceptibility to and affects the metabolism of 7-methylguanine (PMID 15066569)

Effects on cell and tissue processes:
- [Temozolomide results in increased cellular response to DNA damage stimulus] which results in increased abundance of 7-methylguanine (PMID 30169026)
- [Temozolomide results in increased DNA methylation] which results in increased abundance of 7-methylguanine (PMID 30169026)
- [perfluorooctanoic acid affects guanine metabolic process] which results in decreased abundance of 7-methylguanine, in Neurons, Cell Line, Tumor (PMID 34029635)
- [[Polycyclic Aromatic Hydrocarbons results in increased abundance of 1-hydroxypyrene] which affects regulation of purine nucleobase metabolic process] which results in increased abundance of 7-methylguanine, in Urine (PMID 33972693)
